# protein-tyrosine sulfotransferase
KEGG ortholog K22218
Symbol: TPST
EC: 2.8.2.20

[Functional classification]
- KEGG Orthology (KO) > Not Included in Pathway or Brite > Unclassified: metabolism > Enzymes with EC numbers
- Enzymes > 2. Transferases > 2.8  Transferring sulfur-containing groups > 2.8.2  Sulfotransferases > 2.8.2.20  protein-tyrosine sulfotransferase

[Genes in model organisms]
- Arabidopsis thaliana (thale cress): TPST
- Oryza sativa japonica (Japanese rice): 9267276

[Cross-references]
- GO: 0008476

[References]
- Komori R et al. Identification of tyrosylprotein sulfotransferase in Arabidopsis. Proc Natl Acad Sci U S A 106:15067-72 (2009) PMID:19666544
